4 reactions in ModelSEED biochemistry, ordered through shared intermediates.

1. 2-Oxoglutarate + L-Aspartate <=> L-Glutamate + Oxaloacetate
  L-Aspartate:2-oxoglutarate aminotransferase, rxn00260; EC 2.6.1.1; dG'0 1.1 +/- 0.1 kcal/mol (openTECR)
2. ATP + NH3 + L-Aspartate <=> PPi + AMP + H+ + L-Asparagine
  L-aspartate:ammonia ligase (AMP-forming), rxn00340; EC 6.3.1.1, 6.3.5.4
3. H2O + L-Asparagine <=> NH3 + L-Aspartate
  L-Asparagine amidohydrolase, rxn00342; EC 3.5.1.1, 3.5.1.38
4. L-Aspartate <=> NH3 + Fumarate
  L-Aspartate ammonia-lyase, rxn00347; EC 3.5.1.38, 4.3.1.1; dG'0 3.1 +/- 0.3 kcal/mol (openTECR)

Name of this MetaCyc pathway: superpathway of L-aspartate and L-asparagine biosynthesis
Classes: Amino Acid Biosynthesis; Metabolic Clusters
Contains: L-asparagine biosynthesis II; L-asparagine degradation I; L-aspartate biosynthesis; L-aspartate degradation I; L-glutamate degradation II